Candidate Homo sapiens genes, from OCR of the figure and alias matching: MAPK11, MAPK1, IL1B, TNF, IRF6, MAPK8, MAPK3, IL1A, MAPK12, MAPK9, MAPK14, DSP, MAPK10, MAPK13

Caption: A schema graph for the critical roles of KCs in the pathogenesis of ALD. Chronic ethanol exposure increases the gut permeability, resulting in translocation of gut endotoxin/LPS to liver. In liver, LPS leads to KCs activation via activating NOX and the TLR-4 pathway. Activated KCs produce a large amount of ROS, pro-inflammatory cytokines, and chemokines and induce the infiltration of other inflammatory cells. The ROS, pro-inflammatory cytokines, and the infiltration of other inflammatory cells finally cause liver injury. DPI, a NOX inhibitor, can significantly block ethanol-induced oxidative stress and the liver injury. In addition, chronic ethanol exposure can also sensitize the LPS-induced toxicity by increasing the half-life and cell surface receptor number of TNF-α, the expression of TLR-related co-receptors, and forming oxidative stress-related pro-inflammatory adducts, such as MAA adducts (MDA reacts with acetaldehyde and proteins to form hybrid protein adducts).
Paper: Critical Roles of Kupffer Cells in the Pathogenesis of Alcoholic Liver Disease: From Basic Science to Clinical Trials. Tao Zeng, et al. Front Immunol. 2016;7:538. PMC5126119, F1
Pathway figure: Schema graph for the critical roles of KCs in the pathogenesis of ALD
